# (GlcNAc)2 (Man)1 (Man3Me)2 (Xyl)1
KEGG glycan G06417

[Properties]
  Mass: 1071
  Composition: (GlcNAc)2 (Man)1 (Man3Me)2 (Xyl)1

[Cross-references]
  CCSD
  GlyTouCan: G58060IM
  JCGGDB: JCGG-STR012453

[References]
  Van Kuik JA et al. Primary structure of a low-molecular-mass N-linked oligosaccharide from hemocyanin of Lymnaea stagnalis. 3-O-methyl-D-mannose as a constituent of the xylose-containing core structure in an animal glycoprotein. Eur J Biochem 160:621-5 (1986) PMID:3780726
